Pathway figure: Putative Repurposing of Lamivudine, a Nucleoside/Nucleotide Analogue and Antiretroviral to Improve the Outcome of Cancer and COVID-19 Patients
Paper: Putative Repurposing of Lamivudine, a Nucleoside/Nucleotide Analogue and Antiretroviral to Improve the Outcome of Cancer and COVID-19 Patients. José J. García-Trejo, et al. Front Oncol. 2021;11:664794. PMC8335563, F1

Caption: Conversion an ANNA in vivo from its pro-drug (Lamivudine) to the active triphosphate form (Lamivudine-TP). (A) The example of Lamivudine is shown and similar conversions take place for the other ANNAs. Left: Lamivudine in its pro-drug form. Right: Lamivudine triphosphate (Lamivudine-TP). Color codes: C, cream; N, blue; S, yellow; O, red; P, Orange. H´s are omitted for simplicity. The black arrows indicate three phosphorylation steps shown in red in (B). Constructed in Chimera. (B) Transport and metabolism of Lamivudine (3TC) inside the cells. 3TC is the pro-drug that may be transported inwards (blue arrows) through passive diffusion or active transporters SLC22A1, SLC22A2, and SLC22A3 (SC22, 1,2,3). In the nucleus, 3TC is phosphorylated sequentially (red arrows) by Deoxycytidine kinase (DCK) to form Lamivudine-monophosphate (3TC-P) and by UMP-CMP kinase (UCK) to form Lamivudine-diphosphate (3TC-DP). In the cytosol, Lamivudine-diphosphate (3TC-DP) is phosphorylated by Nucleoside diphosphate kinase A (NDK) or by Phosphoglycerate kinase (PGK) to form Lamivudine-Triphosphate (3TC-TP). These three phosphorylation steps involve the dephosphorylation of ATP to form ADP (orange boxes). The high ATP/ADP ratio inside the cells drives the overall reaction “forward” in the sense of Lamivudine-TP or 3TC-TP formation (red box). 3TC-TP is the functional inhibitor of the viral (HIV and HBV) Reverse Transcriptase. On the other hand (left reactions) 3TC-TP and 3TC-P may be dephosphorylated by phosphatases (PPT), and by 5’(3’)-deoxyribonucleotidase (53D) to form 3TC-DP and 3TC, respectively, in “reverse” reactions. 3TC-TP may be metabolized (right side reactions) by Choline-phosphate cytidylyltransferase A (CPC) or by Ethanolamine-phosphate cytidylyltransferase (EPC) to form Lamivudine-phosphate-choline (3TC-PC) or Lamivudine-diphosphate-ethanolamine (3TC-DPE), which are transformed to lamivudine-phosphate (3TC-P), with the former reaction catalyzed by Cholinephosphotransferase 1 (CPT) in the inner membranes of the Golgi apparatus. The extrusion of Lamivudine (3TC) and Lamivudine-phosphate (3TC-P) (blue outward arrows), can be achieved actively by one to six different multidrug resistance proteins or ABC transporters (ABC, 1–6). On the other hand, Lamivudine or 3TC may also be transformed to Lamivudine sulfoxide (3TC-SO) by Sulfotransferase 1A1 (ST1), and 3TC-SO may be extruded by ABC transporters (blue discontinuous arrow). This figure was constructed according to the metabolism of Lamivudine as described in the references on the pharmacokinetics of lamivudine (–), and from the link of metabolism and action pathway (https://smpdb.ca/search?q=Lamivudine). Other ANNAs are metabolized similarly from the prodrug to the functional triphosphate form. See text and the link for details.
